Serine degradation II

Organism: Mus musculus
Source: MouseCyc (gene list; steps from MetaCyc)

Genes (5): Shmt2, Shmt1, Gldc, Amt, Dld

Identifier: PWY3DJ-35778
